MNXR174905: oligopeptide-transporting ATPase

Reaction: H(+) [side 1] + ADP [side 1] + Anabaenopeptilide 90A [side 1] + phosphate [side 1] = ATP [side 1] + Anabaenopeptilide 90A [side 2] + H2O [side 1]
Mass and charge balanced. Transport between compartments.
Compounds:
- H(+) (MNXM1; mnx:PROTON), H, charge 1, SMILES [H+]
- ADP (MNXM40333; chebi:456216), C10H12N5O10P2, charge -3, SMILES NC1=NC=NC2=C1N=CN2[C@@H]1O[C@H](COP(=O)([O-])OP(=O)([O-])[O-])[C@@H](O)[C@H]1O
- Anabaenopeptilide 90A (MNXM42014; chebi:80026), C46H64N8O14, charge 0, SMILES CCC(C)C1NC(=O)C(CC2=CC=C(OC)C=C2)N(C)C(=O)C(C(C)O)N2C(=O)C(CCC2O)NC(=O)C(CCC2=CC=C(O)C=C2)NC(=O)C(NC(=O)C(CCC(N)=O)NC=O)C(C)OC1=O
- phosphate (MNXM9; chebi:43474), HO4P, charge -2, SMILES [H]OP(=O)([O-])[O-]
- ATP (MNXM3; chebi:30616), C10H12N5O13P3, charge -4, SMILES NC1=NC=NC2=C1N=CN2[C@@H]1O[C@H](COP(=O)([O-])OP(=O)([O-])OP(=O)([O-])[O-])[C@@H](O)[C@H]1O
- H2O (WATER; mnx:WATER), H2O, charge 0, SMILES [H]O[H]
EC numbers: 3.6.3.23 (Transferred entry: 7.4.2.6)

The same reaction in each source database:
- ModelSEED rxn18592 (oligopeptide-transporting ATPase; 3.6.3.23-RXN.ce.metaexp.CPD-10369_CPD-10369; ATP phosphohydrolase (oligopeptide-importing); oligopeptide permease): H2O [inside] + ATP [inside] + Anabaenopeptilide 90A [outside] = ADP [inside] + Phosphate [inside] + H+ [inside] + Anabaenopeptilide 90A [inside]
